A compound

Properties
Formula: C20H20O5
Exact mass: 340.1311
Mol weight: 340.37

Classification
Lipids > PK  Polyketides > PK12 Flavonoids > PK1214 Flavanones
Phytochemical compounds > Flavonoids > Flavonoids > Dihyroflavonols

This compound is Glepidotin B.
KEGG compound C09753

Cross-references
CAS: 87440-56-0
PubChem: 11941
KNApSAcK: C00008607
NIKKAJI: J1.667.307B
